Pathway: ethanolamine degradation
Organism: Escherichia coli (strain K12 / MC4100 / BW2952)

Class: Amine and polyamine degradation

Member: Ethanolamine ammonia-lyase small subunit, gene eutC (BWG_2202), UniProt C4ZX13, EC 4.3.1.7
  ethanolamine = acetaldehyde + NH4(+) [RHEA:15313]
  Cofactors: adenosylcob(III)alamin
  Location: Bacterial microcompartment
  Evidence for the pathway: by sequence model
